Inosine-5'-carboxylate
KEGG compound C03280

Properties
- Formula: C11H12N4O7
- Exact mass: 312.0706
- Mol weight: 312.2356

Cross-references
- PubChem: 6139
- ChEBI: 182396
- NIKKAJI: J2.741.516D
